Ligand: secreted protein, acidic, cysteine-rich (SPARC / (osteonectin)
Organism: Homo sapiens

Receptors in cell-cell communication lists:
1. ???: listed by Kirouac 2010